Organism: Yersinia pseudotuberculosis serotype I (strain IP32953)

Sub-pathway: D-ribose 5-phosphate from D-ribulose 5-phosphate (non-oxidative stage)
Step 1 of 1: Ribose-5-phosphate isomerase A 1, gene rpiA1 (YPTB3190), UniProt Q666Q7, EC 5.3.1.6
  aldehydo-D-ribose 5-phosphate = D-ribulose 5-phosphate [RHEA:14657]
  Evidence for the pathway: by sequence model
Step 1 of 1: Ribose-5-phosphate isomerase A 2, gene rpiA2 (YPTB1324), UniProt Q66CS8, EC 5.3.1.6
  aldehydo-D-ribose 5-phosphate = D-ribulose 5-phosphate [RHEA:14657]
  Function: Catalyzes the reversible conversion of ribose-5-phosphate to ribulose 5-phosphate.
  Evidence for the pathway: by sequence model

Sub-pathway: D-glyceraldehyde 3-phosphate and beta-D-fructose 6-phosphate from D-ribose 5-phosphate and D-xylulose 5-phosphate (non-oxidative stage)
Step 2 of 3: Transaldolase, gene tal (YPTB0606), UniProt Q66ET5, EC 2.2.1.2
  D-sedoheptulose 7-phosphate + D-glyceraldehyde 3-phosphate = D-erythrose 4-phosphate + beta-D-fructose 6-phosphate [RHEA:17053]
  Location: Cytoplasm
  Evidence for the pathway: by sequence model

Sub-pathway: D-ribulose 5-phosphate from D-glucose 6-phosphate (oxidative stage)
Step 2 of 3: 6-phosphogluconolactonase, gene pgl (YPTB1180), UniProt Q66D69, EC 3.1.1.31
  6-phospho-D-glucono-1,5-lactone + H2O = 6-phospho-D-gluconate + H(+) [RHEA:12556]
  Function: Catalyzes the hydrolysis of 6-phosphogluconolactone to 6-phosphogluconate.
  Evidence for the pathway: by sequence model

Pathway: pentose phosphate pathway (carbohydrate degradation) in Yersinia pseudotuberculosis serotype I (strain IP32953).
